Pathway figure: High-level production of the agmatine in engineered Corynebacterium crenatum with the inhibition-releasing arginine decarboxylase
Paper: High-level production of the agmatine in engineered Corynebacterium crenatum with the inhibition-releasing arginine decarboxylase. Fengyu Yang, et al. Microb Cell Fact. 2022;21:16. PMC8805389, F1

Caption: Biosynthetic pathway from l-arginine to agmatine
